Pathway figure: Proliferation versus arrest
Paper: Geroconversion: irreversible step to cellular senescence. Mikhail V Blagosklonny. Cell Cycle. 2014 Dec 1;13(23):3628-3635. PMC4614001, F1
Text mining of the figure suggests these Homo sapiens genes: REST, MAPK10, MAPK13, MAPK11, MAPK14, CDKN2A, MTOR, MAPK1, MAPK9, MAPK8, MAPK3, MAPK12

Caption: Proliferation versus arrest. (A) Proliferation: Growth factors (GF) activate MAPK and mTOR pathways, driving cell growth (in size) and cell cycle. Cellular growth is balanced by cell division. (B) Quiescence: In the absence of GF, cell growth and cycle are at rest. (C) Pro-senescent cycle arrest: When the cycle cycle is blocked by p21 or p16, the growth promoting pathway (MAPK/mTOR) causes growth in size (hypertrophy).
